Proposed rewired IA biosynthesis pathway in A. niger
Metabolic engineering with ATP-citrate lyase and nitrogen source supplementation improves itaconic acid production in Aspergillus niger. Abeer H. Hossain, et al. Biotechnol Biofuels. 2019;12:233. PMC6767652, Fig. 6

Proposed rewired IA biosynthesis pathway in A. niger that contains a futile cycle of citrate synthesis and cleavage through action of CitB and ACL, respectively. See also Fig.
